# Ecto-ADP-ribosyltransferase 5 (gene ART5, UniProt Q0VC22, BMDBP00830)

Organism: Bos taurus
Type: enzyme
EC: 2.4.2.31
General function: Involved in NAD(P)+-protein-arginine ADP-ribosyltransfe

## Associated metabolites
NADP; NAD; Niacinamide